Reaction: NADP(+) (MNXM5) + O-(S-3R-hydroxyoctanoylpantetheine-4'-phosphoryl)-L-serine residue (MNXM725896) = 3-oxooctanoyl-acp (MNXM728611) + NADPH (MNXM738702)
Not balanced or not checked.

The same reaction in each source database:
- ModelSEED: NADP + 3-Hydroxy-octanoyl-ACPs = NADPH + H+ + 3-oxooctanoyl-acp

Names: 3-oxo-octanoyl-[acyl-carrier protein] reductase; RXN-9524.c; 3-oxoacyl-[acyl-carrier-protein] reductase
EC numbers: 1.1.1.100 (3-oxoacyl-[acyl-carrier-protein] reductase)
Source identifiers: ModelSEED rxn25641
MetaNetX MNXR177490
